MNXR162415: Transport of poly-?-1,6-N-acetyl-D-glucosamine (poly-?-1,6-N-acetyl-D-glucosamine synthase)

Reaction: Poly-?-1,6-N-acetyl-D-glucosamine [side 1] = Poly-?-1,6-N-acetyl-D-glucosamine [side 2]
Mass and charge balanced. Transport between compartments.

The same reaction in each source database:
- BiGG PUACGAMtr (Transport of poly-?-1,6-N-acetyl-D-glucosamine (poly-?-1,6-N-acetyl-D-glucosamine synthase)): Poly-?-1,6-N-acetyl-D-glucosamine [periplasm] = Poly-?-1,6-N-acetyl-D-glucosamine [cytosol]
